MNXR112353: R08861

Reaction: H(+) (MNXM1) + NADPH (MNXM738702) + phosphonoacetaldehyde (MNXM803) = 2-hydroxyethylphosphonate (MNXM2067) + NADP(+) (MNXM5)
Mass and charge balanced.
Compounds:
- H(+) (MNXM1; mnx:PROTON), H, charge 1, SMILES [H+]
- NADPH (MNXM738702; chebi:57783), C21H26N7O17P3, charge -4, SMILES NC(=O)C1=CN([C@@H]2O[C@H](COP(=O)([O-])OP(=O)([O-])OC[C@H]3O[C@@H](N4C=NC5=C4N=CN=C5N)[C@H](OP(=O)([O-])[O-])[C@@H]3O)[C@@H](O)[C@H]2O)C=CC1
- phosphonoacetaldehyde (MNXM803; chebi:58383), C2H4O4P, charge -1, SMILES O=CCP(=O)([O-])O
- 2-hydroxyethylphosphonate (MNXM2067; chebi:60991), C2H6O4P, charge -1, SMILES O=P([O-])(O)CCO
- NADP(+) (MNXM5; chebi:58349), C21H25N7O17P3, charge -3, SMILES NC(=O)C1=CC=C[N+]([C@@H]2O[C@H](COP(=O)([O-])OP(=O)([O-])OC[C@H]3O[C@@H](N4C=NC5=C4N=CN=C5N)[C@H](OP(=O)([O-])[O-])[C@@H]3O)[C@@H](O)[C@H]2O)=C1

The same reaction in each source database:
- KEGG R08861: Phosphonoacetaldehyde + NADPH + H+ <=> 2-Hydroxyethylphosphonate + NADP+
- ModelSEED rxn15826 (R08861): NADPH + H+ + Phosphonoacetaldehyde = NADP + 2-Hydroxyethylphosphonate
